Pathway: L-lysine biosynthesis via DAP pathway
Organism: Shewanella baltica (strain OS185)

Class: Amino-acid biosynthesis

Sub-pathway: (S)-tetrahydrodipicolinate from L-aspartate
Step 3 of 4: 4-hydroxy-tetrahydrodipicolinate synthase, gene dapA (Shew185_2590), UniProt A6WPI6, EC 4.3.3.7
  L-aspartate 4-semialdehyde + pyruvate = (2S,4S)-4-hydroxy-2,3,4,5-tetrahydrodipicolinate + H2O + H(+) [RHEA:34171]
  Location: Cytoplasm
  Function: Catalyzes the condensation of (S)-aspartate-beta-semialdehyde [(S)-ASA] and pyruvate to 4-hydroxy-tetrahydrodipicolinate (HTPA).
  Evidence for the pathway: by sequence model
Step 4 of 4: 4-hydroxy-tetrahydrodipicolinate reductase, gene dapB (Shew185_3402), UniProt A6WRU0, EC 1.17.1.8
  (S)-2,3,4,5-tetrahydrodipicolinate + NAD(+) + H2O = (2S,4S)-4-hydroxy-2,3,4,5-tetrahydrodipicolinate + NADH + H(+) [RHEA:35323]
  (S)-2,3,4,5-tetrahydrodipicolinate + NADP(+) + H2O = (2S,4S)-4-hydroxy-2,3,4,5-tetrahydrodipicolinate + NADPH + H(+) [RHEA:35331]
  Location: Cytoplasm
  Evidence for the pathway: by sequence model

Sub-pathway: LL-2,6-diaminopimelate from (S)-tetrahydrodipicolinate (succinylase route)
Step 1 of 3: 2,3,4,5-tetrahydropyridine-2,6-dicarboxylate N-succinyltransferase, gene dapD (Shew185_1442), UniProt A6WLA3, EC 2.3.1.117
  (S)-2,3,4,5-tetrahydrodipicolinate + succinyl-CoA + H2O = (S)-2-succinylamino-6-oxoheptanedioate + CoA [RHEA:17325]
  Location: Cytoplasm
  Evidence for the pathway: by sequence model
Step 3 of 3: Succinyl-diaminopimelate desuccinylase, gene dapE (Shew185_2354), UniProt A6WNV3, EC 3.5.1.18
  N-succinyl-(2S,6S)-2,6-diaminopimelate + H2O = (2S,6S)-2,6-diaminopimelate + succinate [RHEA:22608]
  Cofactors: Zn(2+), Co(2+)
  Evidence for the pathway: by sequence model

Sub-pathway: DL-2,6-diaminopimelate from LL-2,6-diaminopimelate
Step 1 of 1: Diaminopimelate epimerase, gene dapF (Shew185_3973), UniProt A6WTF5, EC 5.1.1.7
  (2S,6S)-2,6-diaminopimelate = meso-2,6-diaminopimelate [RHEA:15393]
  Location: Cytoplasm
  Function: Catalyzes the stereoinversion of LL-2,6-diaminopimelate (L,L-DAP) to meso-diaminopimelate (meso-DAP), a precursor of L-lysine and an essential component of the bacterial peptidoglycan.
  Evidence for the pathway: by sequence model
